MNXR108307: 9-cis,12-cis-octadecadienoate delta12-cis-delta11-trans-isomerase

Reaction: (9Z,12Z)-octadecadienoate (MNXM1108069) = (9Z,11E)-octadecadienoate (MNXM1371060)
Mass and charge balanced.
Compounds:
- (9Z,12Z)-octadecadienoate (MNXM1108069; chebi:30245), C18H31O2, charge -1, SMILES CCCCC/C=C\C/C=C\CCCCCCCC(=O)[O-]
- (9Z,11E)-octadecadienoate (MNXM1371060; chebi:17539), C18H31O2, charge -1, SMILES CCCCCC/C=C/C=C\CCCCCCCC(=O)[O-]
EC numbers: 5.2.1.5 (linoleate isomerase)

The same reaction in each source database:
- KEGG R03627 (9-cis,12-cis-octadecadienoate delta12-cis-delta11-trans-isomerase): Linoleate <=> Rumenic acid
- MetaCyc LINOLEATE-ISOMERASE-RXN: linoleate = 9-cis,11-trans-octadecadienoate
- Rhea 17381: (9Z,12Z)-octadecadienoate = (9Z,11E)-octadecadienoate
- ModelSEED rxn02591 (9-cis,12-cis-Octadecadienoate delta12-cis-delta11-trans-isomerase; R03627; linoleate delta12-cis-delta11-trans-isomerase; linoleate isomerase; linoleic acid isomerase): Linoleate = (9Z,11E)-Octadecadienoic acid
